L-leucine biosynthesis in Buchnera aphidicola subsp. Uroleucon helianthicola

Class: Amino-acid biosynthesis

Sub-pathway: L-leucine from 3-methyl-2-oxobutanoate
Step 2 of 4: 3-isopropylmalate dehydratase large subunit, gene leuC, UniProt Q9EVH7, EC 4.2.1.33
  (2R,3S)-3-isopropylmalate = (2S)-2-isopropylmalate [RHEA:32287]
  Cofactors: [4Fe-4S] cluster
  Function: Catalyzes the isomerization between 2-isopropylmalate and 3-isopropylmalate, via the formation of 2-isopropylmaleate.
  Evidence for the pathway: by sequence model
Step 3 of 4: 3-isopropylmalate dehydrogenase, gene leuB, UniProt Q9EVH8, EC 1.1.1.85
  (2R,3S)-3-isopropylmalate + NAD(+) = 4-methyl-2-oxopentanoate + CO2 + NADH [RHEA:32271]
  Cofactors: Mg(2+), Mn(2+)
  Location: Cytoplasm
  Function: Catalyzes the oxidation of 3-carboxy-2-hydroxy-4-methylpentanoate (3-isopropylmalate) to 3-carboxy-4-methyl-2-oxopentanoate. The product decarboxylates to 4-methyl-2 oxopentanoate.
  Evidence for the pathway: by sequence model
